CoA:oxalate CoA-transferase
KEGG ortholog K18702
Symbol: uctC
EC: 2.8.3.19

Functional classification
KEGG Orthology (KO) > Not Included in Pathway or Brite > Unclassified: metabolism > Enzymes with EC numbers
Enzymes > 2. Transferases > 2.8  Transferring sulfur-containing groups > 2.8.3  CoA-transferases > 2.8.3.19  CoA:oxalate CoA-transferase

Genes in model organisms
Escherichia coli K-12 MG1655: yfdE

Cross-references
COG: COG1804
GO: 0036412

References
Mullins EA et al. Function and X-ray crystal structure of Escherichia coli YfdE. PLoS One 8:e67901 (2013) doi:10.1371/journal.pone.0067901
